BPIFB2 (Homo sapiens): relations recorded in Comparative Toxicogenomics Database
Pathway Commons computed the links between genes from records about chemicals. Many just mean that two genes share a chemical or a treatment in the cited papers.

BPIFB2 is affected by 2,3,7,8-tetrachlorodibenzodioxine [PMID 20106945, 21632981]; CGP 52608 [PMID 28238834]; ampicillin [PMID 21632981]; benzo[a]pyrene [PMID 20106945, 21632981, 27901495]; bisphenol A [PMID 30903817]; cyclosporin A [PMID 25562108]; diazinon [PMID 22964155]; dicrotophos [PMID 28302478]; hydralazine [PMID 17183730]; quercetin [PMID 21632981]; quinolin-8-ol [PMID 21632981]; valproic acid [PMID 17183730].
BPIFB2 is in a complex with RORA.